Pathway: protoheme biosynthesis
Organism: Rhizobium etli (strain CIAT 652)

Class: Porphyrin-containing compound metabolism

Sub-pathway: protoheme from protoporphyrin-IX
Step 1 of 1: Ferrochelatase, gene hemH (RHECIAT_CH0003810), UniProt B3PZU8, EC 4.98.1.1
  heme b + 2 H(+) = protoporphyrin IX + Fe(2+) [RHEA:22584]
  Location: Cytoplasm
  Evidence for the pathway: by sequence model
